S33: Prolyl aminopeptidase
Class: enzyme

Members:
- lipase, gastric: LIPF (lipase F, gastric type)
- protein phosphatase methylesterase 1: PPME1 (protein phosphatase methylesterase 1)
- monoacylglycerol lipase: MGLL (monoglyceride lipase)